# capsule polysaccharide biosynthesis locus of Bacteroides fragilis (PUL0490)

Experimentally studied polysaccharide utilization locus (dbCAN-PUL).
Substrate: capsule polysaccharide
Direction: biosynthesis
Organism: Bacteroides fragilis
Genome: NC_016776.1, 2204445-2225868
Loci: BF638R_1864-BF638R_1883
Evidence: sequence homology analysis, microscopy
PMID: 20829291
CAZyme families: GT2,GT11
Paper: Twenty-eight divergent polysaccharide loci specifying within- and amongst-strain capsule diversity in three strains of Bacteroides fragilis. 20829291, Microbiology (Reading). 2010 Nov;156(Pt 11):3255-3269. doi: 10.1099/mic.0.042978-0. Epub 2010 Sep 9.

Comparison of the complete genome sequence of Bacteroides fragilis 638R, originally isolated in the USA, was made with two previously sequenced strains isolated in the UK (NCTC 9343) and Japan (YCH46). The presence of 10 loci containing genes associated with polysaccharide (PS) biosynthesis, each including a putative Wzx flippase and Wzy polymerase, was confirmed in all three strains, despite a lack of cross-reactivity between NCTC 9343 and 638R surface PS-specific antibodies by immunolabelling and microscopy. Genomic comparisons revealed an exceptional level of PS biosynthesis locus diversity. Of the 10 divergent PS-associated loci apparent in each strain, none is similar between NCTC 9343 and 638R. YCH46 shares one locus with NCTC 9343, confirmed by mAb labelling, and a second different locus with 638R, making a total of 28 divergent PS biosynthesis loci amongst the three strains. The lack of expression of the phase-variable large capsule (LC) in strain 638R, observed in NCTC 9343, is likely to be due to a point mutation that generates a stop codon within a putative initiating glycosyltransferase, necessary for the expression of the LC in NCTC 9343. Other major sequence differences were observed to arise from different numbers and variety of inserted extra-chromosomal elements, in particular prophages. Extensive horizontal gene transfer has occurred within these strains, despite the presence of a significant number of divergent DNA restriction and modification systems that act to prevent acquisition of foreign DNA. The level of amongst-strain diversity in PS biosynthesis loci is unprecedented.

Genes in order:

BF638R_RS08735 (rfbA), 1-894 (+)
BF638R_RS08740, 1088-2371 (+)
BF638R_RS08745, 2364-3083 (+)
BF638R_RS08750 (aepX), 3103-4404 (+)
BF638R_RS08755 (aepY), 4416-5552 (+)
BF638R_RS08760, 5549-6673 (+)
BF638R_RS08765, 6676-7785 (+): signal transduction protein, Aminotran_1_2
BF638R_RS08770, 7782-8330 (+)
BF638R_RS08775, 8317-9261 (+): CAZyme, GT2 + GT2_Glycos_transf_2
BF638R_RS08780, 9258-10424 (+)
BF638R_RS08785, 10421-11677 (+)
BF638R_RS08790, 11664-12536 (+): CAZyme, GT11
BF638R_RS08795, 12857-14194 (+): transporter, TC 9.A.29.2.1
BF638R_RS08800, 14194-15204 (+)
BF638R_RS08805, 15208-16230 (+): transporter, TC 9.B.18.2.1
BF638R_RS08810 (wecB), 16218-17348 (+)
BF638R_RS08815, 17369-18232 (+)
BF638R_RS08820, 18229-19440 (+)
BF638R_RS08825, 19463-20470 (+)
BF638R_RS08830, 20474-21424 (+)